Text mining of the figure suggests these Homo sapiens genes: THRB, BAX, TRB, CRABP2, RARB, RXRA

Caption: CANA alleviated progestin resistance and induced cell apoptosis by impeding the RA signaling pathway in THRB(−/−)/RL95-2 cells
Paper: Canagliflozin alleviates progestin resistance by suppressing RARβ/CRABP2 signaling in THRB knockout endometrial cancer cells. Ye Yang, et al. Front Pharmacol. 2025;16(NA). PMC12075957, F11
Pathway figure: Canagliflozin alleviates progestin resistance by suppressing RARB/CRABP2 signaling in THRB knockout endometrial cancer cells
